Regulator: SSTR1
Type: protein
Organism: Homo sapiens
Identifier: P30872
Protein name: Somatostatin receptor type 1

Targets:
SSTR1 up-regulates the activity of GNA12 by binding. PMID 31160049
SSTR1 up-regulates the activity of GNAI1 by binding. PMID 31160049
SSTR1 up-regulates the activity of GNAI3 by binding. PMID 31160049
SSTR1 up-regulates the activity of GNAO1 by binding. PMID 37742189